UTP + UMP = 2 UDP
Rhea reaction RHEA:78331

Left side:
- UTP [UTP(4−)]: CHEBI:46398; formula C9H11N2O15P3, charge -4; SMILES O=c1ccn([C@@H]2O[C@H](COP(=O)([O-])OP(=O)([O-])OP(=O)([O-])[O-])[C@@H](O)[C@H]2O)c(=O)[nH]1
- UMP [uridine 5'-monophosphate(2−)]: CHEBI:57865; formula C9H11N2O9P, charge -2; SMILES O=c1ccn([C@@H]2O[C@H](COP(=O)([O-])[O-])[C@@H](O)[C@H]2O)c(=O)[nH]1
Right side:
- 2 x UDP [UDP(3−)]: CHEBI:58223; formula C9H11N2O12P2, charge -3; SMILES O=c1ccn([C@@H]2O[C@H](COP(=O)([O-])OP(=O)([O-])[O-])[C@@H](O)[C@H]2O)c(=O)[nH]1
Reaction SMILES (left to right): O=C1C=CN([C@@H]2O[C@H](COP(=O)([O-])OP(=O)([O-])OP(=O)([O-])[O-])[C@@H](O)[C@H]2O)C(=O)N1.O=C1C=CN([C@@H]2O[C@H](COP(=O)([O-])[O-])[C@@H](O)[C@H]2O)C(=O)N1>>O=C1C=CN([C@@H]2O[C@H](COP(=O)([O-])OP(=O)([O-])[O-])[C@@H](O)[C@H]2O)C(=O)N1.O=C1C=CN([C@@H]2O[C@H](COP(=O)([O-])OP(=O)([O-])[O-])[C@@H](O)[C@H]2O)C(=O)N1
Status: approved, chemically balanced.

Literature: PMID:14392176
